A pathway in Homo sapiens.

Interactions:
- DNA damage checkpoint -> PRKDC (dashed line)
- DNA damage checkpoint -> ATR (dashed line)
- PRKDC -> TP53 {P at Ser20, P at Ser15, P at Ser378}
- TP53 {P at Ser20, P at Ser15, P at Ser378} -> [Apoptosis] (dashed line)
- TP53 {P at Ser20, P at Ser15, P at Ser378} -> GADD45A
- TP53 {P at Ser20, P at Ser15, P at Ser378} -> SFN
- TP53 {P at Ser20, P at Ser15, P at Ser378} -> CDKN1A
- GADD45A -> (GADD45B, GADD45G)
- (GADD45B, GADD45G) -> PCNA
- (GADD45B, GADD45G) -| CCNB3:CCNB2:CCNB1:CDK1 complex
- PCNA -| CDK6:CCND2 {P at Thr280}:CDK4:CCND3 {P at Thr283}:CCND1 {P at Thr286} complex
- CDK6:CCND2 {P at Thr280}:CDK4:CCND3 {P at Thr283}:CCND1 {P at Thr286} complex -| (RBL2 {P at Ser672, P at Thr401, P at Ser1035}, RBL1 {P at Ser640, P at Ser964, P at Ser975, P at Thr369})
- CDK6:CCND2 {P at Thr280}:CDK4:CCND3 {P at Thr283}:CCND1 {P at Thr286} complex -| RB1 {P at Ser249}
- (RBL2 {P at Ser672, P at Thr401, P at Ser1035}, RBL1 {P at Ser640, P at Ser964, P at Ser975, P at Thr369}) is linked to (E2F4, E2F5, TFDP1, TFDP2)
- (E2F4, E2F5, TFDP1, TFDP2) -| S-phase proteins, Cyclin E
- RB1 {P at Ser249} is linked to ABL1
- RB1 {P at Ser249} binds (E2F1, E2F2, TFDP1, E2F3, TFDP2)
- (E2F1, E2F2, TFDP1, E2F3, TFDP2) -> S-phase proteins, Cyclin E (dashed line)
- SFN -| CCNB3:CCNB2:CCNB1:CDK1 complex
- TTK -> MD1L1 (MAD1L1) {P}
- MD1L1 (MAD1L1) {P} -> (MAD2L2, MAD1L1, BUB3)
- (MAD2L2, MAD1L1, BUB3) -| CDC20:ANAPC10:ANAPC13:ANAPC2:ANAPC4:ANAPC5:ANAPC7:ANAPC11:ANAPC1:CDC23:CDC16:CDC27 complex
- CDC20:ANAPC10:ANAPC13:ANAPC2:ANAPC4:ANAPC5:ANAPC7:ANAPC11:ANAPC1:CDC23:CDC16:CDC27 complex -> (PTTG1, PTTG2)
- CDC20:ANAPC10:ANAPC13:ANAPC2:ANAPC4:ANAPC5:ANAPC7:ANAPC11:ANAPC1:CDC23:CDC16:CDC27 complex -> FZR1 {P}:CDC20:ANAPC10:ANAPC13:ANAPC2:ANAPC4:ANAPC5:ANAPC7:ANAPC11:ANAPC1:CDC23:CDC16:CDC27 complex (with [Ubiquitin-mediated proteolysis]; dashed line)
- (PTTG1, PTTG2) -| ESPL1
- ESPL1 -| SMC3:SMC1B:SMC1A:STAG1:STAG2:RAD21 complex
- (TGFB1, TGFB2, TGFB3) -> (SMAD4, SMAD3 {P at Thr179}, SMAD2 {P at Thr220}) (dashed line)
- (SMAD4, SMAD3 {P at Thr179}, SMAD2 {P at Thr220}) -> MYC
- (SMAD4, SMAD3 {P at Thr179}, SMAD2 {P at Thr220}) -> CDKN1A
- MYC -| ZBTB17
- ZBTB17 -> CDKN2B
- CDKN2A -| MDM2
- MDM2 -| RB1
- MDM2 -| TP53 {P at Ser20, P at Ser15, P at Ser378}
- (RBL1, E2F4, E2F5, TFDP1, TFDP2) -| MYC
- EP300 -> TP53 {P at Ser20, P at Ser15, P at Ser378}
- Growth factor -> [MAPK signaling pathway] (dashed line)
- [MAPK signaling pathway] -> CDK6:CCND2 {P at Thr280}:CDK4:CCND3 {P at Thr283}:CCND1 {P at Thr286} complex (dashed line)
- Growth factor withdrawal -> GSK3B (dashed line)
- GSK3B -| CDK6:CCND2 {P at Thr280}:CDK4:CCND3 {P at Thr283}:CCND1 {P at Thr286} complex
- (ATM, ATR) -> TP53 {P at Ser20, P at Ser15, P at Ser378} (PMID 9733515)
- (SKP1, SKP2, CUL1, RBX1) -| CDKN1B {P at Thr187}
- (SKP1, SKP2, CUL1, RBX1) -| CDKN1A
- ATM -> CHEK1 {P at Ser317, P at Ser345}
- BUB3 is linked to BUB1
- SMAD4 -> CDKN2B
- (CHEK2 {P at Ser35, P at Thr68, P at Ser33}, CHEK1 {P at Ser317, P at Ser345}) -> TP53 {P at Ser20, P at Ser15, P at Ser378}
- (CHEK2 {P at Ser35, P at Thr68, P at Ser33}, CHEK1 {P at Ser317, P at Ser345}) -| CDC25A {P at Thr507}
- (CHEK2 {P at Ser35, P at Thr68, P at Ser33}, CHEK1 {P at Ser317, P at Ser345}) -| CDC25B {P at Ser230}
- CDC25A {P at Thr507} -> CDK6:CCND2 {P at Thr280}:CDK4:CCND3 {P at Thr283}:CCND1 {P at Thr286} complex
- CDC25A {P at Thr507} -> CCNA2:CDK1 {P at Thr161, P at Tyr15}:CCNA1 complex
- CDC25A {P at Thr507} -> CDK2
- (CDKN2A, CDKN2B, CDKN2C, CDKN2D) -| CDK6:CCND2 {P at Thr280}:CDK4:CCND3 {P at Thr283}:CCND1 {P at Thr286} complex
- (YWHAB, YWHAE, YWHAH, YWHAQ, YWHAZ, YWHAG) is linked to CDC25B {P at Ser230}
- CDK7:CCNH complex -> CDK2
- CDK7 -> CDK2
- CDK7 -> CDK1 {P at Thr161, P at Tyr15}
- CDK1 {P at Thr161, P at Tyr15} -> RB1
- (SKP1, SKP2 (CDK6), CUL1, RBX1) -| CCNE1:CCNE2:CDK2 complex
- CCNE1:CCNE2:CDK2 complex -| (CDKN1C {P}, CDKN1A, CDKN1B {P at Thr187})
- CCNE1:CCNE2:CDK2 complex -| RB1 {P at Ser249}
- (CDKN1C {P}, CDKN1A, CDKN1B {P at Thr187}) -| CDK6:CCND2 {P at Thr280}:CDK4:CCND3 {P at Thr283}:CCND1 {P at Thr286} complex
- (CDKN1C {P}, CDKN1A, CDKN1B {P at Thr187}) -| CDK2:CCNA1:CCNA2 complex
- (CDKN1C {P}, CDKN1A, CDKN1B {P at Thr187}) -| CCNE1:CCNE2:CDK2 complex
- CDK2:CCNA1:CCNA2 complex -| CDC6 {P at Ser74, P at Ser106, P at Ser54}
- CDK2:CCNA1:CCNA2 complex -| RB1 {P at Ser249}
- CDK2:CCNA1:CCNA2 complex -| (E2F1, E2F2, TFDP1, E2F3, TFDP2)
- CDC6 {P at Ser74, P at Ser106, P at Ser54} is linked to (ORC1, ORC2, ORC3, ORC4, ORC5, ORC6)
- (ORC1, ORC2, ORC3, ORC4, ORC5, ORC6) is linked to (MCM2, MCM3, MCM4, MCM5, MCM6, MCM7)
- (ORC1, ORC2, ORC3, ORC4, ORC5, ORC6) -> [DNA biosynthesis] (dashed line)
- (WEE1, WEE2) -| CCNB3:CCNB2:CCNB1:CDK1 complex
- (WEE1, WEE2) -| CCNA2:CDK1 {P at Thr161, P at Tyr15}:CCNA1 complex
- CDC45 is linked to (MCM2, MCM3, MCM4, MCM5, MCM6, MCM7)
- (HDAC1, HDAC2) is linked to RB1 {P at Ser249}
- FZR1 {P} -| CCNB3:CCNB2:CCNB1:CDK1 complex
- (CC14B (CDC14B), CC14A (CDC14A)) -> FZR1 {P}:CDC20:ANAPC10:ANAPC13:ANAPC2:ANAPC4:ANAPC5:ANAPC7:ANAPC11:ANAPC1:CDC23:CDC16:CDC27 complex
- (CDC7, DBF4A) -> (MCM2, MCM3, MCM4, MCM5, MCM6, MCM7)
- (CDC25B {P at Ser230}, CDC25C) -> CDK1
- CDK1 -> PLK1
- PLK1 -> (CDC25B {P at Ser230}, CDC25C)
- PLK1 -| PKMYT1
- PKMYT1 -| CCNB3:CCNB2:CCNB1:CDK1 complex
- PKMYT1 -| CCNA2:CDK1 {P at Thr161, P at Tyr15}:CCNA1 complex

Also drawn, without a connecting line: Origin recognition complex (ORC1:ORC2:ORC3:ORC4:ORC5:ORC6 complex); Minichromosome maintenance complex (MCM2:MCM3:MCM4:MCM5:MCM6:MCM7 complex)

Genes and proteins (120): CDC7, CDK7, PLK1, CDKN2A, MAD2L2, PCNA, CDK2, GSK3B, ESPL1, MCM2, TP53, CDC25B, CDC14B, CCNA1, CCNA2, RB1, HDAC1, MAD1L1, RBL2, RBL1, CDC45, ATM, TGFB1, CCNH, PTTG1, CHEK2, CDK1, PKMYT1, CDC20, SMAD4, CCNE1, CDC25C, ABL1, CCNE2, ATR, SFN, HDAC2, PTTG2, FZR1, SKP1, YWHAB, GADD45A, CDK6, CDC6, EP300, CDKN1C, SKP2, CCND2, BUB3, YWHAE, YWHAH, CCNB3, YWHAQ, CDC14A, YWHAZ, DBF4, MCM3, WEE1, MCM4, MCM5, CDK4, MCM6, PRKDC, MCM7, ANAPC10, ORC1, CDKN1A, ORC2, ORC3, SMAD3, ORC4, SMC3, ORC5, MDM2, ORC6, SMAD2, BUB1, TGFB2, CCND3, TGFB3, CCNB2, YWHAG, E2F4, CCNB1, E2F5, TFDP1, CHEK1, TFDP2, MYC, ZBTB17, CDKN2B, CDKN2C, CDKN2D, CCND1, CDKN1B, CUL1, RBX1, E2F1, E2F2, E2F3, GADD45B, GADD45G, CDC25A, TTK, SMC1B, SMC1A, STAG1, STAG2, RAD21, WEE2, ANAPC13, ANAPC2, ANAPC4, ANAPC5, ANAPC7, ANAPC11, ANAPC1, CDC23, CDC16, CDC27

This is the pathway: Cell cycle
Homo sapiens pathway, WikiPathways WP179
Classified as: cell cycle pathway, mitotic

The cell cycle is the series of events that takes place in a cell leading to its division and duplication (replication). Regulation of the cell cycle involves processes crucial to the survival of a cell, including the detection and repair of genetic damage as well as the prevention of uncontrolled cell division. Two key classes of regulatory molecules, cyclins and cyclin-dependent kinases (CDKs), determine a cell's progress through the cell cycle.

Sources: Cell cycle, KEGG. Protein phosphorylation sites were added based on information from PhosphoSitePlus (R), www.phosphosite.org.

Proteins on this pathway have targeted assays available via the CPTAC Assay Portal.

Linked pathways: MAPK signaling pathway; Apoptosis; DNA biosynthesis; Ubiquitin-mediated proteolysis
Diagram labels: Cohesin; Separin; Securin; R-point (start)
Notes on components:
- CDC7: CDC7L1; CDC7 cell division cycle 7-like 1 (S. cerevisiae) [EC:2.7.1.-]
- CDK7: CDK2; cyclin-dependent kinase 2 [EC:2.7.1.-]
- PLK1: PLK; polo-like kinase (Drosophila) [EC:2.7.1.-]
- MAD2L2: MAD2L2; MAD2 mitotic arrest deficient-like 2 (yeast)
- PCNA: PCNA; proliferating cell nuclear antigen
- CDK2: CDK2; cyclin-dependent kinase 2 [EC:2.7.1.-]
- GSK3B: GSK3B; glycogen synthase kinase 3 beta [EC:2.7.1.37]
- ESPL1: ESPL1; extra spindle poles like 1 (S. cerevisiae
- CDC25B {P at Ser230}: CDC25C; cell division cycle 25C [EC:3.1.3.48]
- CC14B (CDC14B): CDC14B; CDC14 cell division cycle 14 homolog B (S. cerevisiae
- CCNA1: CCNA1; cyclin A1
- CCNA2: CCNA2; cyclin A2
- RB1: RB1; retinoblastoma 1 (including osteosarcoma)
- HDAC1: HDAC1; histone deacetylase 1
- MAD1L1: MAD1L1; MAD1 mitotic arrest deficient-like 1 (yeast
- RBL2 {P at Ser672, P at Thr401, P at Ser1035}: RB1; retinoblastoma 1 (including osteosarcoma)
- RBL1 {P at Ser640, P at Ser964, P at Ser975, P at Thr369}: RB1; retinoblastoma 1 (including osteosarcoma)
- CDC45: CDC45L; CDC45 cell division cycle 45-like (S. cerevisiae)
- ATM: ATM; ataxia telangiectasia mutated (includes complementation groups A C and D) [EC:2.7.1.37]
- CCNH: CCNH; cyclin H
- PTTG1: PTTG1; pituitary tumor-transforming
- CHEK2 {P at Ser35, P at Thr68, P at Ser33}: CHEK2; CHK2 checkpoint homolog (S. pombe) [EC:2.7.1.-]
- CDK1 {P at Thr161, P at Tyr15}: CDC2; cell division cycle 2 G1 to S and G2 to M [EC:2.7.1.-
- PKMYT1: PKMYT1; membrane-associated tyrosine- and threonine-specific cdc2-inhibitory kinas
- CDC20: CDC20; CDC20 cell division cycle 20 homolog (S. cerevisiae
- SMAD4: MADH4; MAD mothers against decapentaplegic homolog 4 (Drosophila)
- CCNE1: CCNE1; cyclin E
- CDC25C: CDC25B; cell division cycle 25B [EC:3.1.3.48]
- ABL1: ABL1; v-abl Abelson murine leukemia viral oncogene homolog 1 [EC:2.7.1.112
- CCNE2: CCNE2; cyclin E
- ATR: ATR; ataxia telangiectasia and Rad3 related
- SFN: YWHAG; tyrosine 3-monooxygenase/tryptophan 5-monooxygenase activation protein gamma polypeptid
- HDAC2: HDAC2; histone deacetylase 2
- PTTG2: PTTG2; pituitary tumor-transforming
- CDK6: CDK6; cyclin-dependent kinase 6 [EC:2.7.1.-]
- CDC6 {P at Ser74, P at Ser106, P at Ser54}: CDC6; CDC6 cell division cycle 6 homolog (S. cerevisiae
- EP300: EP300; E1A binding protein p300
- CDKN1C {P}: CDKN1A; cyclin-dependent kinase inhibitor 1A (p21 Cip1)
- SKP2: SKP2; S-phase kinase-associated protein 2 (p45
- CCND2 {P at Thr280}: CCND2; cyclin D2
- BUB3: MAD2L1; MAD2 mitotic arrest deficient-like 1 (yeast)
- CCNB3: CCNB3; cyclin B
- CC14A (CDC14A): CDC14A; CDC14 cell division cycle 14 homolog A (S. cerevisiae
- DBF4A: ASK; activator of S phase kinas
- WEE1: WEE1; WEE1+ homolog (S. pombe) [EC:2.7.1.112]
- CDK4: CDK4; cyclin-dependent kinase 4 [EC:2.7.1.-]
- PRKDC: PRKDC; protein kinase DNA-activated catalytic polypeptide [EC:2.7.1.37]
- SMAD3 {P at Thr179}: MADH3; MAD mothers against decapentaplegic homolog 3 (Drosophila)
- SMC3: SMC1L1; SMC1 structural maintenance of chromosomes 1-like 1 (yeast
- MDM2: MDM2; Mdm2 transformed 3T3 cell double minute 2 p53 binding protein (mouse)
- SMAD2 {P at Thr220}: MADH3; MAD mothers against decapentaplegic homolog 3 (Drosophila)
- BUB1: BUB1; BUB1 budding uninhibited by benzimidazoles 1 homolog (yeast) [EC:2.7.1.-]
- CCND3 {P at Thr283}: CCND3; cyclin D3
- CCNB2: CCNB2; cyclin B2
- CCNB1: CCNB1; cyclin B1
- CDK1: CDC2; cell division cycle 2 G1 to S and G2 to M [EC:2.7.1.-
- CHEK1 {P at Ser317, P at Ser345}: CHEK1; CHK1 checkpoint homolog (S. pombe) [EC:2.7.1.-]
- CCND1 {P at Thr286}: CCND3; cyclin D3
- CDKN1B {P at Thr187}: CDKN1A; cyclin-dependent kinase inhibitor 1A (p21 Cip1)
- E2F1: E2F1; E2F transcription factor 1
- E2F2: E2F2; E2F transcription factor 2
- TFDP1: TFDP1; transcription factor Dp-1
- E2F3: E2F3; E2F transcription factor 3
- TFDP2: TFDP1; transcription factor Dp-1
- E2F4: E2F4; E2F transcription factor 4 p107/p130-binding
- E2F5: E2F5; E2F transcription factor 5 p130-binding
- CDC25A {P at Thr507}: PRKDC; protein kinase DNA-activated catalytic polypeptide [EC:2.7.1.37]
- TTK: BUB1B; BUB1 budding uninhibited by benzimidazoles 1 homolog beta (yeast) [EC:2.7.1.-]
- MD1L1 (MAD1L1) {P}: MAD1L1; MAD1 mitotic arrest deficient-like 1 (yeast
- SMC1B: SMC1L1; SMC1 structural maintenance of chromosomes 1-like 1 (yeast
- SMC1A: SMC1L1; SMC1 structural maintenance of chromosomes 1-like 1 (yeast
- STAG1: SMC1L1; SMC1 structural maintenance of chromosomes 1-like 1 (yeast
- STAG2: SMC1L1; SMC1 structural maintenance of chromosomes 1-like 1 (yeast
- RAD21: ESPL1; extra spindle poles like 1 (S. cerevisiae
- WEE2: WEE1; WEE1+ homolog (S. pombe) [EC:2.7.1.112]
- SKP2 (CDK6): SKP2; S-phase kinase-associated protein 2 (p45
- ORC1: SKP2; S-phase kinase-associated protein 2 (p45
- ORC2: SKP2; S-phase kinase-associated protein 2 (p45
- ORC3: SKP2; S-phase kinase-associated protein 2 (p45
- ORC4: SKP2; S-phase kinase-associated protein 2 (p45
- ORC5: SKP2; S-phase kinase-associated protein 2 (p45
- ORC6: SKP2; S-phase kinase-associated protein 2 (p45
- MCM2: SKP2; S-phase kinase-associated protein 2 (p45
- MCM3: SKP2; S-phase kinase-associated protein 2 (p45
- MCM4: SKP2; S-phase kinase-associated protein 2 (p45
- MCM5: SKP2; S-phase kinase-associated protein 2 (p45
- MCM6: SKP2; S-phase kinase-associated protein 2 (p45
- MCM7: SKP2; S-phase kinase-associated protein 2 (p45
References:
- Hornbeck PV et al. (2015) PhosphoSitePlus, 2014: mutations, PTMs and recalibrations. Nucleic Acids Res. PMID 25514926
- Canman CE et al. (1998) Activation of the ATM kinase by ionizing radiation and phosphorylation of p53. Science. PMID 9733515